A drug

## Properties
* Component: Celecoxib, Tramadol hydrochloride

## Efficacy
* Pain relief

The drug described above: Celecoxib and tramadol hydrochloride
KEGG drug D12491
Also called: Seglentis (TN)

## Classification
* Anatomical Therapeutic Chemical (ATC) classification > N NERVOUS SYSTEM > N02 ANALGESICS > N02A OPIOIDS > N02AJ Opioids in combination with non-opioid analgesics > N02AJ16 Tramadol and celecoxib
* USP drug classification > Analgesics > Analgesics Combinations/ Other > Celecoxib/ Tramadol hydrochloride

## Comment
* ATC code: N02AJ16

## Cross-references
* PubChem: 497620904
